Riboflavin biosynthesis in Parabacteroides distasonis (strain ATCC 8503 / DSM 20701 / CIP 104284 / JCM 5825 / NCTC 11152)

Class: Cofactor biosynthesis

Sub-pathway: 2-hydroxy-3-oxobutyl phosphate from D-ribulose 5-phosphate
Step 1 of 1: Riboflavin biosynthesis protein RibBA, gene ribBA (BDI_3492), UniProt A6LHN0, EC 4.1.99.12, 3.5.4.25
  D-ribulose 5-phosphate = (2S)-2-hydroxy-3-oxobutyl phosphate + formate + H(+) [RHEA:18457]
  GTP + 4 H2O = 2,5-diamino-6-hydroxy-4-(5-phosphoribosylamino)-pyrimidine + formate + 2 phosphate + 3 H(+) [RHEA:23704]
  Cofactors: Mg(2+), Mn(2+), Zn(2+)
  Evidence for the pathway: by sequence model

Sub-pathway: 5-amino-6-(D-ribitylamino)uracil from GTP
Step 1 of 4: Riboflavin biosynthesis protein RibBA, gene ribBA (BDI_3492), UniProt A6LHN0, EC 4.1.99.12, 3.5.4.25
  D-ribulose 5-phosphate = (2S)-2-hydroxy-3-oxobutyl phosphate + formate + H(+) [RHEA:18457]
  GTP + 4 H2O = 2,5-diamino-6-hydroxy-4-(5-phosphoribosylamino)-pyrimidine + formate + 2 phosphate + 3 H(+) [RHEA:23704]
  Cofactors: Mg(2+), Mn(2+), Zn(2+)
  Evidence for the pathway: by sequence model

Sub-pathway: riboflavin from 2-hydroxy-3-oxobutyl phosphate and 5-amino-6-(D-ribitylamino)uracil
Step 1 of 2: 6,7-dimethyl-8-ribityllumazine synthase, gene ribH (BDI_0200), UniProt A6L8H3, EC 2.5.1.78
  (2S)-2-hydroxy-3-oxobutyl phosphate + 5-amino-6-(D-ribitylamino)uracil = 6,7-dimethyl-8-(1-D-ribityl)lumazine + phosphate + 2 H2O + H(+) [RHEA:26152]
  Evidence for the pathway: by sequence model
